Simplified scheme that links hypoxia-induced energy metabolism reprogramming with other pathways, leading to the radioresistance of hypoxia-adapted cancer cells
Hypoxia-Induced Cancer Cell Responses Driving Radioresistance of Hypoxic Tumors: Approaches to Targeting and Radiosensitizing. Alexander E. Kabakov, et al. Cancers (Basel). 2021 Mar;13(5):1102. PMC7961562, F5

Simplified scheme that links hypoxia-induced energy metabolism reprogramming with other pathways, leading to the radioresistance of hypoxia-adapted cancer cells. Details are given in the text. Abbreviations: GLUT1—glucose transporter 1, PPP—pentose phosphate pathway, NADP and NADPH—nicotinamide adenine dinucleotide phosphate and its reduced form, GSSG and GSH—oxidized and reduced forms of glutathione, EMT—epithelial–mesenchymal transition, HSF1—heat shock factor 1, ER—endoplasmic reticulum, GRPs—glucose-regulated proteins, HSPs—heat shock proteins, PI3K—phospho-inositide 3-kinase, mTOR—mammalian target of rapamycin and AMPK—AMP-activated protein kinase.
